GDP-L-galactose biosynthesis

Organisms with evidence: Arabidopsis thaliana col, Oryza sativa
Source: MetaCyc

Steps:
1. GDP-α-D-mannose => GDP-β-L-galactose (EC 5.1.3.18; RXN-7772)
   enzyme: GDP-D-mannose:GDP-L-galactose epimerase [Oryza sativa], encoded by GME-1 (Os10g0417600); located in cytosol
   enzyme: GDP-D-mannose:GDP-L-galactose epimerase [Arabidopsis thaliana], encoded by GME (At5g28840)

Genes (2): GME-1, GME

Identifier: PWY-5115
Pathway class: GDP-sugar Biosynthesis
Linked pathways: GDP-α-D-mannose -> GDP-mannose biosynthesis; GDP-β-L-galactose -> L-ascorbate biosynthesis I (plants, L-galactose pathway)
Expected taxonomic range: Embryophyta
Key reactions: GDP-D-mannose:GDP-L-gulose epimerase
References: PMID 16366586, 14991405, 15134748, 16413588, 11752432, 12954627

Summary:
General Background

GDP-L-galactose is a nucleotide-sugar that is used as biosynthetic precursor of L-galactosyl residues in polysaccharides and oligosaccharides in plants [PMID 15134748, 14991405]. The L-galactosyl residues of cell wall polysaccharides, as well as those of glycoproteins only represent relatively minor components of those compounds, which helps explain the relative scarcity of information available concerning their biosynthesis. Importantly, GDP-L-galactose is also used in L-ascorbate biosynthesis I (L-galactose pathway) in plants.

Enzymatic steps: The key enzyme for the conversion of GDP-D-mannose to GDP-L-galactose is the bifunctional GDP-D-mannose 3",5"-epimerase (GME) which catalyzes the reversible, dual epimerization of GDP-D-mannose into both GDP-L-galactose and GDP-L-gulose [PMID 12954627, 16413588].
